MIR30E (microRNA 30e)
Signalling relations curated in SPIKE. Organism: Homo sapiens.

Downstream: MIR30E inhibits (-) UBE2I. Luciferase activity assay [Wu 2009, PMID 19223510]